pyrimidine deoxyribonucleosides salvage

16 reactions in ModelSEED biochemistry, ordered through shared intermediates.

1. ATP:thymidine 5'-phosphotransferase (rxn01143): ATP + Thymidine <=> ADP + H+ + dTMP. EC 2.7.1.21
2. ATP:deoxycitidine 5'-phosphotransferase (rxn01220): ATP + Deoxycytidine <=> ADP + H+ + dCMP. EC 2.7.1.145, 2.7.1.74; dG'0 -1.7 +/- 0.6 kcal/mol (eQuilibrator)
3. Ara-C kinase (rxn36681): CTP + Deoxycytidine <=> H+ + CDP + dCMP. EC 2.7.1.74; dG'0 -3.0 +/- 0.8 kcal/mol (eQuilibrator)
4. Ara-C kinase (rxn36682): dATP + Deoxycytidine <=> H+ + dADP + dCMP. EC 2.7.1.74; dG'0 -3.2 +/- 0.5 kcal/mol (eQuilibrator)
5. Ara-C kinase (rxn36683): dCTP + Deoxycytidine <=> H+ + dCMP + dCDP. EC 2.7.1.74
6. Ara-C kinase (rxn36684): dGTP + Deoxycytidine <=> H+ + dCMP + dGDP. EC 2.7.1.74
7. Ara-C kinase (rxn36686): GTP + Deoxycytidine <=> GDP + H+ + dCMP. EC 2.7.1.74; dG'0 0.1 +/- 0.7 kcal/mol (eQuilibrator)
8. Ara-C kinase (rxn36687): ITP + Deoxycytidine <=> H+ + IDP + dCMP. EC 2.7.1.74; dG'0 -0.9 +/- 0.7 kcal/mol (eQuilibrator)
9. Ara-C kinase (rxn36688): TTP + Deoxycytidine <=> H+ + dCMP + dTDP. EC 2.7.1.74
10. Ara-C kinase (rxn36689): UTP + Deoxycytidine <=> UDP + H+ + dCMP. EC 2.7.1.74; dG'0 -1.8 +/- 0.7 kcal/mol (eQuilibrator)
11. Deoxycytidine aminohydrolase (rxn01800): H2O + H+ + Deoxycytidine => NH3 + Deoxyuridine. EC 3.5.4.14, 3.5.4.5; dG'0 -4.6 +/- 0.6 kcal/mol (eQuilibrator)
12. ATP:deoxyuridine 5'-phosphotransferase (rxn01518): ATP + Deoxyuridine <=> ADP + H+ + dUMP. EC 2.7.1.21; dG'0 -3.2 +/- 0.4 kcal/mol (eQuilibrator)
13. 5,10-Methylenetetrahydrofolate:dUMP C-methyltransferase (rxn01520): 5-10-Methylenetetrahydrofolate + dUMP => dTMP + Dihydrofolate. EC 2.1.1.45
14. Ara-C kinase (rxn19454): Deoxycytidine + Nucleoside-Triphosphates <=> H+ + dCMP + Nucleoside-Diphosphates. EC 2.7.1.74
15. Ara-C kinase (rxn36685): dUTP + Deoxycytidine <=> H+ + dCMP + dUDP. EC 2.7.1.74; dG'0 -3.1 +/- 0.4 kcal/mol (eQuilibrator)
16. unnamed reaction (rxn47426): dUMP + METHYLENE-THF-GLU-N <=> dTMP + DIHYDROFOLATE-GLU-N. EC 2.1.1.45

Classes: Pyrimidine Nucleotide Salvage; Pyrimidine Nucleotide Biosynthesis; Nucleoside and Nucleotide Biosynthesis

Contained in: superpathway of pyrimidine deoxyribonucleoside salvage